Pathway figure: Interzonal signaling
Paper: Drosophila as a Genetic Model for Hematopoiesis. Utpal Banerjee, et al. Genetics. 2019 Feb;211(2):367-417. PMC6366919, F5
Possible Drosophila melanogaster genes, matched automatically to the figure's text: Pvr, AdoR, Adgf-A, dpp, ci, Pvf1, hh

Caption: Interzonal signaling. (A) During the first instar, a Dpp signal originates from the PSC and activates the Notch pathway by an unknown mechanism in 5–8 preprogenitor cells along the medial edge of the primary lobe. The preprogenitors are domeless−, proliferate, and give rise to the Domeless+ progenitors of the MZ. (B) Late second instar onward, the PSC secretes both Hh and Pvf1, which are needed to maintain progenitor quiescence. The niche-derived Hh signal is important for generating an active version of Ci (CiACT) in the MZ. The Pvf1-derived signal is sensed by the cells of the CZ, which trigger a molecular cascade known as the equilibrium signal that also further enhances the stability of CiACT in the MZ. The combination of the niche-derived Hh signal and the equilibrium signal arising from newly differentiated cells together maintain a progenitor cell population that is adaptable to both homeostatic and stress-induced conditions. All arrows represent genetic regulation and not necessarily direct molecular steps within a transduction cascade. Adgf-A, Adenosine deaminase growth factor-A; AdoR, adenosine receptor; Ci, Cubitus interruptus; CZ, cortical zone; Dpp, Decapentaplegic; Hh, Hedhehog; MZ, medullary zone; PSC, posterior signaling center; Pvr, PDGF/VEGF receptor.
